luzindole
Homo sapiens, Comparative Toxicogenomics Database, MeSH C057154

Interactions in context:
- luzindole inhibits the reaction [Melatonin inhibits the reaction [Methamphetamine results in increased degradation of NFKBIA protein]] (PMID 26283214)
- luzindole inhibits the reaction [Melatonin results in increased expression of PPARG protein] (PMID 29734669)
- luzindole inhibits the reaction [Pioglitazone results in increased expression of PPARG protein] (PMID 29734669)
- luzindole inhibits the reaction [Melatonin inhibits the reaction [Cadmium Chloride results in increased acetylation of PPARGC1A protein]] (PMID 25159133)
- luzindole inhibits the reaction [Melatonin inhibits the reaction [Cadmium results in increased acetylation of PPARGC1A protein]] (PMID 25159133)
- luzindole inhibits the reaction [Melatonin results in increased expression of PRNP protein] (PMID 29734669)
- luzindole inhibits the reaction [Pioglitazone results in increased expression of PRNP protein] (PMID 29734669)
- luzindole inhibits the reaction [Melatonin inhibits the reaction [Methamphetamine affects the localization of RELA protein]] (PMID 26283214)
- luzindole inhibits the reaction [Melatonin inhibits the reaction [Cadmium Chloride results in decreased activity of SIRT1 protein]] (PMID 25159133)
- luzindole inhibits the reaction [Melatonin inhibits the reaction [Cadmium results in decreased activity of SIRT1 protein]] (PMID 25159133)
- luzindole inhibits the reaction [Melatonin inhibits the reaction [Methamphetamine results in increased expression of TNF mRNA]] (PMID 26283214)

Effects on cell and tissue processes:
- luzindole inhibits the reaction [Melatonin analog inhibits the reaction [Puromycin results in increased apoptotic process]], in U937 Cells (PMID 17645693)
- luzindole inhibits the reaction [Melatonin inhibits the reaction [Puromycin results in increased apoptotic process]], in U937 Cells (PMID 17645693, 18339127)
- luzindole results in decreased apoptotic process, in HL-60 Cells (PMID 14521627)
- luzindole inhibits the reaction [Melatonin inhibits the reaction [Methamphetamine results in increased positive regulation of NIK/NF-kappaB signaling]], in Neural Stem Cells, Cell Line, Tumor (PMID 26283214)
